capsule polysaccharide,heparosan biosynthesis locus of Escherichia coli (PUL0288)

Experimentally studied polysaccharide utilization locus (dbCAN-PUL).
Substrate: capsule polysaccharide,heparosan
Direction: biosynthesis
Organism: Escherichia coli
Genome: X77617.1, 226-7140
Loci: kfiABCD
Evidence: acid hydrolysis, NMR, mass spectrometry, sugar utilization assay
PMID: 22975275
CAZyme families: GT2
Paper: Production of intracellular heparosan and derived oligosaccharides by lyase expression in metabolically engineered E. coli K-12. 22975275, Carbohydr Res. 2012 Oct 1;360:19-24. doi: 10.1016/j.carres.2012.07.013. Epub 2012 Jul 27.

The cluster of genes of capsular K5 heparosan is composed of three regions, involved in the synthesis and the exportation of the polysaccharide. The region 2 possesses all the necessary genes involved in the synthesis of heparosan, namely kfiA, encoding alpha-4-N-acetylglucosaminyltransferase, kfiD, encoding beta-3-glucuronyl transferase, kfiC, encoding UDP-glucose dehydrogenase (UDP-glucuronic acid synthesis), and kfiB encoding a protein of unknown function. The cloning and expression of kfiADCB into Escherichia coli K-12 were found to be sufficient for the production of heparosan, which accumulates in the cells due to a lack of the exporting system. The concentration of recombinant heparosan reached one gram per liter under fed-batch cultivation. The cytoplasmic localization of heparosan inside the bacteria allowed subsequent enzymatic modifications such as a partial degradation with K5 lyase when expressed intracellularly. Under these conditions, the production of DP 2-10 oligosaccharides occurred intracellularly, at a concentration similar to that of recombinant intracellular heparosan.

Genes in order:

KfiD, 227-1405 (-)
KfiC, 1447-3009 (-): CAZyme, GT2 + GT2_Glycos_transf_2
hypothetical ORF, 3342-3614 (-)
hypothetical ORF.CDS, 3705-4007 (+)
KfiA, 6424-7140 (-)